A KEGG ortholog group

[Pathways]
- Apoptosis - fly (map04214)
- Dorso-ventral axis formation (map04320)

[Functional classification]
- KEGG Orthology (KO) > Brite Hierarchies > Protein families: genetic information processing > Transcription factors
- Transcription factors > Eukaryotic type > Zinc finger > Cys2His2 BTB-ZF factors

The ortholog described above: broad-complex core protein
KEGG ortholog K02174
Symbol: BR-C

[Genes in model organisms]
- Drosophila melanogaster (fruit fly): br

[References]
- Cakouros D et al. Ecdysone-induced expression of the caspase DRONC during hormone-dependent programmed cell death in Drosophila is regulated by Broad-Complex. J Cell Biol 157:985-95 (2002) doi:10.1083/jcb.200201034
